A compound

[Properties]
* Formula: C44H70O16
* Exact mass: 854.4664
* Mol weight: 855.02

[Classification]
* Glycosides > O-glycosides > Saponins > Steroid

Name of this compound: Ophiopogonin D
KEGG compound C17042

[Cross-references]
* PubChem: 96023520
* NIKKAJI: J16.432A
